Organism: Homo sapiens
Source: UniProt family, family

Members (4):
1. DNASE1, DNASE1L1, DNASE1L2, DNASE1L3

Category: DNase I